Lenalidomide
Gallus gallus, Comparative Toxicogenomics Database, MeSH D000077269

Lenalidomide binds to protein:
- CRBN (PMID 25043012)

Lenalidomide results in increased expression of mRNA:
- FGFR1 (PMID 30834740)

Lenalidomide affects the expression of mRNA:
- FGFR2 (PMID 30834740)
